Na(+)-exporting diphosphatase
Rhea reaction RHEA:57884

Enzyme classification: EC 7.2.3.1, Na(+)-exporting diphosphatase
Equation: Na(+)(in) + diphosphate + H2O = Na(+)(out) + 2 phosphate + H(+)
Left side:
- Na(+) [sodium(1+)] (inside): CHEBI:29101; formula Na, charge 1; SMILES [Na+]
- diphosphate [diphosphate(3−)]: CHEBI:33019; formula HO7P2, charge -3; SMILES O=P([O-])([O-])OP(=O)([O-])O
- H2O [water]: CHEBI:15377; formula H2O, charge 0; SMILES O
Right side:
- Na(+) [sodium(1+)] (outside): CHEBI:29101; formula Na, charge 1; SMILES [Na+]
- H(+) [hydron]: CHEBI:15378; formula H, charge 1; SMILES [H+]
- 2 x phosphate [hydrogenphosphate]: CHEBI:43474; formula HO4P, charge -2; SMILES O=P([O-])([O-])O
Reaction SMILES (left to right): [Na+].O=P([O-])([O-])OP(=O)([O-])O.[H]O[H]>>[Na+].O=P([O-])([O-])O.O=P([O-])([O-])O.[H+]
Status: approved, transport across a membrane, chemically balanced.
Cross-references: MetaCyc RXN-21066

Enzymes curated in Swiss-Prot (12 proteins, 12 organisms):
- Methanosarcina mazei (strain ATCC BAA-159 / DSM 3647 / Goe1 / Go1 / JCM 11833 / OCM 88) (Methanosarcina frisia): hppA1, K(+)-stimulated pyrophosphate-energized sodium pump (Q8PYZ8; experimental; PMID:17605473)
- Moorella thermoacetica (strain ATCC 39073 / JCM 9320): hppA1, Putative K(+)-stimulated pyrophosphate-energized sodium pump 1 (Q2RIS7; experimental; PMID:17605473)
- Thermotoga maritima (strain ATCC 43589 / DSM 3109 / JCM 10099 / NBRC 100826 / MSB8): hppA, K(+)-stimulated pyrophosphate-energized sodium pump (Q9S5X0; experimental; PMID:15697234, PMID:17605473)
- Agrobacterium tumefaciens: hppA, Putative K(+)-stimulated pyrophosphate-energized sodium pump (Q8VPZ0)
- Bacteroides thetaiotaomicron (strain ATCC 29148 / DSM 2079 / JCM 5827 / CCUG 10774 / NCTC 10582 / VPI-5482 / E50): hppA, Putative K(+)-stimulated pyrophosphate-energized sodium pump (Q8A294; by sequence model)
- Clostridium tetani (strain Massachusetts / E88): hppA, Putative K(+)-stimulated pyrophosphate-energized sodium pump (Q898Q9; by sequence model)
- Fusobacterium nucleatum subsp. nucleatum (strain ATCC 25586 / DSM 15643 / BCRC 10681 / CIP 101130 / JCM 8532 / KCTC 2640 / LMG 13131 / VPI 4355): hppA, Putative K(+)-stimulated pyrophosphate-energized sodium pump (Q8RHJ2; by sequence model)
- Heliobacterium chlorum: hppA, Putative K(+)-stimulated pyrophosphate-energized sodium pump (Q8VNJ8)
- Leptospira interrogans serogroup Icterohaemorrhagiae serovar Lai (strain 56601): hppA, Putative K(+)-stimulated pyrophosphate-energized sodium pump (Q8F641; by sequence model)
- Leptospira interrogans serogroup Icterohaemorrhagiae serovar copenhageni (strain Fiocruz L1-130): hppA, Putative K(+)-stimulated pyrophosphate-energized sodium pump (Q72Q29; by sequence model)
- Methanosarcina acetivorans (strain ATCC 35395 / DSM 2834 / JCM 12185 / C2A): hppA1, Putative K(+)-stimulated pyrophosphate-energized sodium pump (Q8TJA9; by sequence model)
- Myxococcus xanthus: hppA, Putative K(+)-stimulated pyrophosphate-energized sodium pump (Q93NB7)

Literature: PMID:15697234, PMID:17605473
